Development of Spirodela dormancy through the signal transduction in response to environmental stimuli
RNA-Seq transcriptome analysis of Spirodela dormancy without reproduction. Wenqin Wang, et al. BMC Genomics. 2014;15:60-60. PMC3933069, F6

A model of development of Spirodela dormancy through the signal transduction in response to environmental stimuli. Phosphorylated proteins are labeled as pink circles with a P inside. Solid lines represent direct connections. The dotted line indicates indirect connection. Not all linkages and details of pathway are shown in this diagram in order to simplify the model. Abbreviations: ABA (abscisic acid), CPK (calcium-dependent protein kinase), MAPK (mitogen-activated protein kinase), ABF (ABA-responsive element binding factor), ERF (ethylene-responsive element binding factor), HSF (heat shock transcription factor), WRKY (WRKY transcription factors), ABRE (ABA-responsive element), ERE (ethylene-responsive element).

Automatic matches of the figure's words to Homo sapiens gene names (unchecked): MAPK14, IL6, MAPK9, MAPK1, ERF, MAPK12, MAPK11, MAPK3, MAPK13, MAPK10, MAPK8
